MNXR167740: reaction in the MetaNetX namespace

Reaction: 2 Fe(II)-[cytochrome b5] + a 1,2-saturated fatty acid + O2 = 2 Fe(III)-[cytochrome b5] + a 2-hydroxy fatty acid + H2O
Not balanced or not checked.
Compounds:
- Fe(II)-[cytochrome b5] (MNXM1090125; rheaG:10438)
- a 1,2-saturated fatty acid (MNXM729300; chebi:83955), C2H2O2*, charge -1, SMILES [*]CC(=O)[O-]
- O2 (MNXM735438; chebi:15379), O2, charge 0, SMILES O=O
- Fe(III)-[cytochrome b5] (MNXM1090126; rheaG:10439)
- a 2-hydroxy fatty acid (MNXM728357; chebi:76176), C2H2O3*, charge -1, SMILES [*]C(O)C(=O)[O-]
- H2O (WATER; mnx:WATER), H2O, charge 0, SMILES [H]O[H]

The same reaction in each source database:
- Rhea 39983: a 1,2-saturated fatty acid + 2 Fe(II)-[cytochrome b5] + O2 + 2 H(+) = a 2-hydroxy fatty acid + 2 Fe(III)-[cytochrome b5] + H2O
